# Slc1a2+Gls
Organism: Mus musculus

Receptors in cell-cell communication lists:
- Gria1 (Glutamate receptor 1): listed by CellChatDB v2; Glutamate signalling; non-protein signaling; PMID 24155668, 14612154
- Gria2 (Glutamate receptor 2): listed by CellChatDB v2; Glutamate signalling; non-protein signaling; PMID 24155668, 14612154
- Gria3 (Glutamate receptor 3): listed by CellChatDB v2; Glutamate signalling; non-protein signaling; PMID 24155668, 14612154
- Gria4 (Glutamate receptor 4): listed by CellChatDB v2; Glutamate signalling; non-protein signaling; PMID 24155668, 14612154
- Grik1 (Glutamate receptor ionotropic, kainate 1): listed by CellChatDB v2; Glutamate signalling; non-protein signaling; PMID 24155668, 14612154
- Grik1+Grik4: listed by CellChatDB v2; Glutamate signalling; non-protein signaling; PMID 24155668, 31776169, 32594024
- Grik1+Grik5: listed by CellChatDB v2; Glutamate signalling; non-protein signaling; PMID 24155668, 31776169, 32594024
- Grik2 (Glutamate receptor ionotropic, kainate 2): listed by CellChatDB v2; Glutamate signalling; non-protein signaling; PMID 24155668, 14612154
- Grik2+Grik4: listed by CellChatDB v2; Glutamate signalling; non-protein signaling; PMID 24155668, 31776169, 32594024
- Grik2+Grik5: listed by CellChatDB v2; Glutamate signalling; non-protein signaling; PMID 24155668, 31776169, 32594024
- Grik3 (Glutamate receptor ionotropic, kainate 3): listed by CellChatDB v2; Glutamate signalling; non-protein signaling; PMID 24155668, 14612154
- Grik3+Grik4: listed by CellChatDB v2; Glutamate signalling; non-protein signaling; PMID 24155668, 31776169, 32594024
- Grik3+Grik5: listed by CellChatDB v2; Glutamate signalling; non-protein signaling; PMID 24155668, 31776169, 32594024
- Grin1+Grin2a: listed by CellChatDB v2; Glutamate signalling; non-protein signaling; PMID 24155668, 31776169, 32594024
- Grin1+Grin2b: listed by CellChatDB v2; Glutamate signalling; non-protein signaling; PMID 24155668, 31776169, 32594024
- Grin1+Grin2c: listed by CellChatDB v2; Glutamate signalling; non-protein signaling; PMID 24155668, 31776169, 32594024
- Grin1+Grin2d: listed by CellChatDB v2; Glutamate signalling; non-protein signaling; PMID 24155668, 31776169, 32594024
- Grm1 (Metabotropic glutamate receptor 1): listed by CellChatDB v2; Glutamate signalling; non-protein signaling; PMID 24155668, 14612154
- Grm2 (Metabotropic glutamate receptor 2): listed by CellChatDB v2; Glutamate signalling; non-protein signaling; PMID 24155668, 14612154
- Grm3 (Metabotropic glutamate receptor 3): listed by CellChatDB v2; Glutamate signalling; non-protein signaling; PMID 24155668, 14612154
- Grm4 (Metabotropic glutamate receptor 4): listed by CellChatDB v2; Glutamate signalling; non-protein signaling; PMID 24155668, 14612154
- Grm5 (Metabotropic glutamate receptor 5): listed by CellChatDB v2; Glutamate signalling; non-protein signaling; PMID 24155668, 14612154
- Grm6 (Metabotropic glutamate receptor 6): listed by CellChatDB v2; Glutamate signalling; non-protein signaling; PMID 24155668, 14612154
- Grm7 (Metabotropic glutamate receptor 7): listed by CellChatDB v2; Glutamate signalling; non-protein signaling; PMID 24155668, 14612154
- Grm8 (Metabotropic glutamate receptor 8): listed by CellChatDB v2; Glutamate signalling; non-protein signaling; PMID 24155668, 14612154